Biotin biosynthesis in Acinetobacter calcoaceticus

Class: Cofactor biosynthesis

Sub-pathway: biotin from 7,8-diaminononanoate
Step 2 of 2: Biotin synthase, gene bioB, UniProt Q93GG2, EC 2.8.1.6
  (4R,5S)-dethiobiotin + (sulfur carrier)-SH + 2 reduced [2Fe-2S]-[ferredoxin] + 2 S-adenosyl-L-methionine = (sulfur carrier)-H + biotin + 2 5'-deoxyadenosine + 2 L-methionine + 2 oxidized [2Fe-2S]-[ferredoxin] [RHEA:22060]
  Cofactors: [4Fe-4S] cluster, [2Fe-2S] cluster
  Function: Catalyzes the conversion of dethiobiotin (DTB) to biotin by the insertion of a sulfur atom into dethiobiotin via a radical-based mechanism.
  Evidence for the pathway: by sequence model
